Triacylglycerol (18:1(11Z)/18:1(9Z)/18:1(11Z)) (cpd30589) in ModelSEED biochemistry

Formed in:
- 1,2-Diacyl-sn-glycerol (1-(11Z)-octadecenoyl,2-(9Z)-octadecenoyl, 18:1(11Z)/18:1(9Z)) + (11Z)-octadecenoyl-coa <=> CoA + Triacylglycerol (18:1(11Z)/18:1(9Z)/18:1(11Z)) (rxn34825)
- 1,2-Diacyl-sn-glycerol (1-(11Z)-octadecenoyl,2-(9Z)-octadecenoyl, 18:1(11Z)/18:1(9Z)) + 1-hexadecanoyl,2-(11Z)-octadecenoyl-sn-glycerol 3-phosphate <=> 1-hexadecanoyl-sn-glycerol 3-phosphate + Triacylglycerol (18:1(11Z)/18:1(9Z)/18:1(11Z)) (rxn35059)
- 1,2-Diacyl-sn-glycerol (1-(11Z)-octadecenoyl,2-(9Z)-octadecenoyl, 18:1(11Z)/18:1(9Z)) + 1-(11Z)-octadecenoyl,2-(11Z)-octadecenoyl-sn-glycerol 3-phosphate <=> 1-octadec-11-enoyl-sn-glycerol 3-phosphate + Triacylglycerol (18:1(11Z)/18:1(9Z)/18:1(11Z)) (rxn35060)
- 1,2-Diacyl-sn-glycerol (1-(11Z)-octadecenoyl,2-(9Z)-octadecenoyl, 18:1(11Z)/18:1(9Z)) + 1-(9Z)-octadecenoyl,2-(11Z)-octadecenoyl-sn-glycerol 3-phosphate <=> 1-octadec-9-enoyl-sn-glycerol 3-phosphate + Triacylglycerol (18:1(11Z)/18:1(9Z)/18:1(11Z)) (rxn35061)
Consumed in:
- H2O + Triacylglycerol (18:1(11Z)/18:1(9Z)/18:1(11Z)) <=> H+ + octadecenoate + 1,2-Diacyl-sn-glycerol (1-(11Z)-octadecenoyl,2-(9Z)-octadecenoyl, 18:1(11Z)/18:1(9Z)) (rxn35119)